Tentative H+ circuit inside respiring inner mitochondrial membrane (IMM)
Hypothesis of lipid-phase-continuity proton transfer for aerobic ATP synthesis. Alessandro M Morelli, et al. J Cereb Blood Flow Metab. 2013 Dec;33(12):1838-1842. PMC3851912, F1

Tentative H+ circuit inside respiring inner mitochondrial membrane (IMM). Panel A proposes that cardiolipin (CL) can exist in two conformations: ‘closed', with the two hydrophobic domains close together, when the phosphate residues are deprotonated (anionic) and their polarity prevails so that they lay close to the aqueous milieu; and ‘open' (about 4.8 nm long) with the two hydrophobic domains laying in each of the two leaflets of the IMM, when the phosphate residues are protonated and become less polar. Panel B proposes that the H+ (black dotted line) are transferred to the Glu 58 (E58) at the center of subunit c through a subunit of ATP synthase by proton tunneling. H+ would flow from the periplasmic side, always bound to phospholipid heads. This putative pathway would be in line with the existing charged amino acids in a subunit. Then, after almost one complete turn, H+ would be acquired by an Arg residue and eventually by CL, generating a protonated bis-glycerol phosphate with negligible polarity. This can be arranged in each layer of the membrane. H+ would be shuttled by CL towards the center of each electron transport chain (ETC) (generic respiratory complex, RC in Figure), which in turn transfers them to the periplasmic side of the membrane.
